Pentachlorophenol
Mus musculus, Comparative Toxicogenomics Database, MeSH D010416

Pentachlorophenol results in increased expression of mRNA:
- Aass, Abcc12, Abcc2, Abcc3, Abcc4, Abhd4, Accs, Acot1, Acot2, Acot4, Acoxl, Acsm5, Actg1, Actl6a, Actr3, Adam4, Adar, Adcy3, Adora1, Adrm1, Aftph, Agl, Agrn, Ahr, Ahsa1, Aida, Aimp2, Akap9, Akr1a1, Akr1c20, Alas1, Aldh1a1, Aldoa, Anapc1, Anapc10, Angptl6, Ankfy1, Ankrd11, Ankrd27, Ankrd49, Aox1, Ap1ar, Ap3m1, Ap3s1, Apof, Apol9a, Ar, Arel1, Arf3, Arf6, Arhgap24, Arhgdia, Arhgef2, Arhgef5, Arl15, Arl8a, Arpc5, Arpp19, As3mt, Ascc3, Atad3a, Ate1, Atic, Atpaf1, Atxn10, Azi2, Bahd1, Bcas2, Bcl9l, Bid, Blvrb, Bmpr1a, Bola2, Bpnt1, Brcc3, Brd2, Brd4, Brms1l, Btc, C1qtnf5, C2cd2, Cab39l, Cachd1, Cacybp, Caml, Camsap1, Cant1, Capn11, Capns1, Ca2, Carm1, Casc3, Cbr1, Cbr3, Cbx1, Ccdc117, Ccdc13, Ccdc141, Ccdc166, Ccdc22, Ccdc47, Ccdc6, Ccdc86, Ccng1, Cct3, Cct4, Cd1d1, Cd274, Cd47, Cdc34, Cdc37l1, Cdc42, Cdc42se1, Cdc5l, Cdca8, Cdip1, Cdipt, Cdk16, Cdk2ap1, Cds2, Cert1, Ces1g, Cfdp1, Chd1, Chd4, Chmp4b, Chpt1, Cit, Ckap5, Ckb, Clcc1, Clcn5, Clcnka, Cldn2, Cldnd1, Clic1, Clic4, Clip1, Clstn3, Cltb, Cmpk2, Cmtr1, Cnbp, Cog1, Cog3, Col8a1, Cops2, Coq5, Cotl1, Cox15 (PMID 23892564)
- Cox18, Cpsf2, Crebzf, Creg1, Crhr1, Cse1l, Csf1, Csf2, Csrp3, Ctps1, Ctps2, Cux2, Cwc27, Cxcl10, Cyp17a1, Cyp1a2, Cyp2d13, Cyp2r1, Cyp39a1, Cyp4a31, Cyp4f16, Cyp7a1, D14Ertd725e, D16Ertd472e, D17H6S56E-5, D1Ertd646e, D3Ertd162e, D5Ertd579e, Daxx, Dbnl, Dcaf15, Dck, Dcp2, Dctn2, Ddx1, Ddx21, Ddx24, Ddx39a, Ddx39b, Ddx54, Ddx60, Degs1, Dennd4c, Derl1, Dgkd, Dhx15, Dhx30, Dhx58, Dhx8, Dhx9, Dipk1a, Dis3, Dkc1, Dlg5, Dll1, Dnaaf10, Dnah1, Dnaja1, Dnaja2, Dnajc14, Dnajc2, Dnmt1, Dph2, Dph5, Dpp4, Dpys, Dsp, Dtwd1, Dtx3l, Dtx4, Dusp10, Dync1h1, E2f6, Eaf1, Ecm1, Eeig1, Eepd1, Efcab3, Efnb1, Ehhadh, Eif2ak2, Eif2s2, Eif4g2, Eif4h, Eif5, Elf1, Emd, Endod1, Enpp4, Entpd5, Ephx1, Epn2, Erap1, Esd, Exosc3, Ezh2, Ezr, Faah, Faf1, Fam111a, Fam162a, Fam220a, Fam32a, Sack1g, Fancc, Fancg, Fbxo22, Fbxo30, Fcgr1, Fdx2, Fgf4, Fgfr1op2, Fkbp1a, Fkbp5, Fkbp8, Fktn, Flywch1, Fmo1, Fmo2, Fmr1, Fndc3a, Fnta, Foxk2, Foxo1, Frrs1, Fryl, Ftl1, Fubp1, Fxn, Fyttd1, G3bp1, G3bp2, Galk2, Gars1, Gas5, Gatad2a, Gbe1, Gbp2, Gbp3, Gbp6, Gbp7, Gca, Gclm, Gdf9, Gemin6, Gfra2, Gjb1, Glg1, Glrx, Gmcl1 (PMID 23892564)
- Gmpr2, Gna13, Gnai1, Gnai2, Gnai3, Gng5, Gnptab, Gpat3, Gpat4, Gprasp1, Gpx4, Grina, Gsr, Gss, Gsta2, Gsta4, Gstcd, Gstm1, Gstm2, Gstm3, Gstm4, Gtf2e1, Gtf2h1, Gtf2h4, Gtf3c6, Gtpbp4, Gucy1a1, Gvin1, H2ac25, H2ax, H2-Q4, H2-Q6, H2-T10, H2-T23, H2-T24, Hacd3, Hadh, Hand1, Hdac1, Hdgf, Heatr3, Hells, Helz2, Herc6, Hgh1, Hgs, Hif1a, Hipk2, Hmbs, Hmgb3, Hnf4aos, Hnrnpa1, Hnrnpd, Hnrnpr, Hp1bp3, Hsdl2, Hspa4, Hspa8, Hspb8, Hspg2, Htatip2, Ide, Idh3a, Ifi203, Ifi204, Ifi205, Ifi213, Ifi27, Ifi27l2a, Ifi35, Ifi44, Ifi47, Ifih1, Ifit1, Ifit2, Ifit3, Ifitm3, Ifna1, Ifnb1, Ighg, Igh-VJ558, Igtp, Iigp1, Iigp1b, Ik, Ikbkg, Hacl2, Impact, Ino80, Ints12, Ints6, Ipo4, Ippk, Irak1, Irf3, Irf7, Irf9, Irgm1, Irgm2, Isg20l2, Itpk1, Itsn2, Jpt2, Kansl2, Kars1, Kat14, Kat2a, Katnbl1, Kbtbd13, Kcnj11, Kcnq1ot1, Kctd15, Kctd2, Kctd9, Kdm1a, Keap1, Khdrbs1, Kif5b, Klf13, Kmt5a, Kpna4, Kpna6, Kpnb1, Krit1, Krt18, Krt32, Krt8, Lad1, Laptm4a, Laptm4b, Larp4, Larp7, Lcor, Lgals3bp, Lgals9, Lgr5, Lig1, Lipa, Llgl2, Lmf2, Lpin1, Lratd2, Lrch4, Lrrc47, Ltv1, Lum, Ly6a, Ly6e, Lyar, Lzts2 (PMID 23892564)
- M6pr, Mafg, Mafk, Magoh, Mak16, Malat1, Map2k1, Map2k7, Map3k14, Mapk14, Mapk15, Mapre1, Mapt, Marchf7, Marcksl1, Mast2, Mat2a, Matr3, Mavs, Mbd1, Mblac2, Mcm2, Mcm3, Mcm4, Mcm5, Mcm6, Mcm7, Mdc1, Mdm2, Med13, Med28, Med30, Med7, Megf9, Meig1, Meiob, Metap2, Mgst3, Mier3, Mir682, Mitd1, Mlkl, Mmp2, Mocos, Morc3, Mov10, Mpeg1, Mpl, Mpp3, Mrgbp, Mri1, Mrpl22, Mrpl44, Mrps18a, Mrps2, Ms4a4c, Ms4a4d, Ms4a6b, Ms4a6c, Ms4a6d, Msantd4, Mtss1, Muc13, Muc4, Mvp, Mx1, Mx2, Myd88, Mylpf, Myo1c, Nmi, Kat7, N4bp1, Nab1, Nabp1, Nadk, Nae1, Nagk, Nampt, Nap1l1, Ncaph2, Nek2, Nfia, Nfs1, Nfx1, Nfyb, Ngly1, Ninj1, Nln, Nmt2, Nnmt, Noc2l, Nol11, Nol9, Nop56, Nop58, Notch1, Nploc4, Npm3, Nr1i2, Nsfl1c, Nt5dc1, Nup153, Nup54, Nup88, Nup93, Nupr1, Nutf2, Oas1a, Oas1b, Oas1c, Oas3, Oasl1, Oasl2, Ogfr, Orai1, Orc6, Osbp, Ost4, Ostc, Pacrgl, Pacsin2, Pagr1a, Paics, Pak1ip1, Pard6b, Parp1, Parp10, Parp11, Parp12, Parp14, Parp3, Parp9, Pars2, Pbx2, Pcnx4, Pcsk9, Pctp, Pdcl3, Pdzd8, Pelo, Per1, Pex11a, Pfdn4, Pfkfb3, Pgap2, Pgd, Pgp, Phb1, Phc2, Phf11a (PMID 23892564)
- Phf6, Phip, Phospho1, Pi4k2a, Pias4, Pigq, Pigu, Pigz, Pik3cd, Pik3r2, Pik3r6, Pip4p2, Pir, Pknox1, Pkp2, Plaa, Plekhh1, Plgrkt, Plxna1, Pml, Pnn, Pnp2, Pnpt1, Poglut1, Pold3, Polr1f, Polr2i, Polrmt, Pom121, Ppa1, Ppargc1a, Ppat, Ppcs, Ppfibp1, Ppif, Ppip5k2, Ppm1a, Ppp1r12b, Ppp1r13b, Ppp1r13l, Ppp1r14b, Ppp1r18, Ppp1r21, Ppp2r1b, Ppp2r5c, Pprc1, Ppt1, Pptc7, Prdx1, Prim1, Prkd2, Prmt1, Prmt3, Prmt6, Prmt7, Prpf19, Prrc2b, Prrt4, Prss42, Prune1, Psma1, Psma2, Psma4, Psma5, Psma7, Psmb10, Psmb4, Psmb5, Psmb8, Psmb9, Psmc5, Psmd11, Psmd4, Psmd5, Psme1, Psme3, Ptk2, Ptn, Ptpn9, Pttg1, Pum3, Pus1, Pus7, Pwp1, Pxk, Ifi209, Rab1a, Rab27b, Rab3d, Rad18, Rala, Ran, Ranbp3, Rapgef4, Rasal3, Rassf6, Raver1, Rbm14, Rbm15b, Rbm28, Rbm43, Rbm8a, Rbmxl1, Rexo2, Rfc3, Rfc5, Rfwd3, Rgs5, Rhbdd3, Rhbdf1, Rif1, Rigi, Ripk1, Rit1, Rlim, Rmdn1, Rnf113a1, Rnf115, Rnf135, Rnf144a, Rnf213, Rnf31, Rnpep, Rnpepl1, Rock2, Rpf2, Rpl12, Rpl37, Rps21, Rpusd1, Rrbp1, Rreb1, Rrp1b, Rrp8, Rrs1, Rsad2, Rtel1, Rtp4, Ruvbl1, S100a16, Samd4, Samd9l, Samhd1, Sars1, Scamp2, Scoc, Scp2, Sdad1, Sds, Sdsl (PMID 23892564)
- Secisbp2, Seh1l, Selenow, Septin7, Serinc2, Set, Setd4, Setdb1, Sf3a2, Sf3b4, Sfpq, Sfrp4, Sgf29, Sgms1, Shb, Shisa5, Siah1b, Sik3, Skp1, Slc1a2, Slc1a5, Slc67a1, Slc22a5, Slc25a17, Slc25a22, Slc25a39, Slc25a5, Slc25a51, Slc29a3, Slc2a1, Slc30a7, Slc35d1, Slc35f5, Slc39a13, Slc3a2, Slc40a1, Slc45a4, Slc48a1, Slc50a1, Slc6a19, Slc6a6, Slc6a9, Slc7a8, Slc9a6, Slfn1, Slfn5, Slfn8, Slfn9, Slk, Smarcc1, Smarcc2, Smg1, Smg7, Smyd5, Snhg1, Snhg11, Snrpg, Snu13, Snx12, Snx2, Snx22, Snx6, Socs6, Sort1, Sp1, Sp100, Spart, Spin1, Sppl2a, Spred1, Sptlc1, Sptlc2, Srd5a3, Srrm1, Srsf12, Srsf3, Srsf7, Srxn1, Ssc4d, St3gal1, St3gal5, Stag1, Stat1, Stat2, Stk38l, Stoml1, Stub1, Stxbp1, Supt5, Supv3l1, Svbp, Swt1, Synj1, Tab3, Taf6, Tap1, Tapbp, Tapbpl, Tbc1d10b, Tbc1d8, Tbcel, Tbk1, Tbrg1, Tbx20, Tceal1, Tcirg1, Tcof1, Tdrd7, Tecpr1, Tent4a, Tent4b, Tent5a, Tex13a, Tex261, Tgfbrap1, Tgtp1, Thap3, Thap4, Thbd, Thnsl2, Thumpd3, Tipin, Tjap1, Tjp1, Tkt, Tlr2, Tlr3, Tlr5, Tlr9, Tm7sf3, Tmed8, Tmem106a, Tmem109, Tmem179b, Tmem184b, Tmem192, Tmem33, Tmem62, Tmpo, Tmsb10, Tmt1a2, Tnfrsf1b, Tnfsf10, Tnrc6a, Tns1, Toe1, Tom1, Tomm34, Topbp1, Tor1aip1 (PMID 23892564)
- Tor2a, Tor3a, Tpr, Tra2a, Traf5, Traf6, Trafd1, Trappc4, Trex1, Trim12a, Trim12c, Trim21, Trim25, Trim26, Trim30a, Trim30d, Trim34a, Trip10, Trmt6, Trp53bp1, Tsen2, Tspo, Tstd2, Ttc13, Ttc14, Tti1, Tuba8, Tubb4b, Tube1, Tubgcp4, Tut7, Txn1, Txnrd1, Tyk2, Uba7, Ubap1, Ubb, Ube2i, Ube2k, Ube2l6, Ube2q1, Ubqln2, Ubr3, Uckl1, Ucp2, Ucp3, Ugdh, Ugt2b35, Uhrf1, Unc13b, Upf2, Upp2, Uqcc2, Urgcp, Usf1, Usp10, Usp14, Usp18, Usp25, Usp42, Usp47, Usp5, Uxs1, Vapb, Vasp, Vcam1, Vnn1, Chmp3, Vps4a, Vwa5a, Wdhd1, Wdr77, Wrn, Wtap, Xaf1, Xdh, Yap1, Ybx3, Yeats2, Ykt6, Yod1, Ypel5, Ywhag, Ywhaz, Zbp1, Zc3h7b, Zc3hav1, Zcchc2, Zdhhc18, Zdhhc21, Zdhhc6, Zfand2a, Zfp280c, Zfp362, Zfp53, Zfp54, Zfp800, Zfp84, Zfpl1, Zmat2, Zmynd8, Znfx1, Znhit6, Zswim7, Zup1, Zw10, Zwint (PMID 23892564)
- Becn1, Sqstm1 (PMID 30597782)
- Nqo1 (PMID 22972318)

Pentachlorophenol results in decreased expression of mRNA:
- Abcg1, Abi1, Acp2, Arsb, Atp11c, Atp7b, Bicral, Carhsp1, Cbfa2t3, Cd59a, Cd5l, Cd82, Cdc14b, Cdh2, Cecr2, Ces2e, Cfhr2, Chmp2b, Chrm1, Cldn3, Cog5, Col27a1, Csnk1a1, Cutal, Cux1, Cxxc5, Cyp20a1, Dctn4, Ddx5, Dek, Dhrs3, Dlat, Dnajc8, Dnm2, Dusp1, Ebpl, Eif4g3, Enpp3, Epc2, Erbin, F2r, Fam149a, Fbxo8, Fermt2, Fgd4, Flii, Fos, Gpr162, Grb14, Hibch, Hnf1b, Hnrnpa0, Hoga1, Iars2, Junb, Kmt5b, Krt42, Lats1, Luc7l2, Ly6c1, Marcks, Mier1, Mn1, Mospd2, Mpp1, Nadk2, Naglu, Nfix, Nipsnap3b, Nup107, Papola, Pdcd4, Phgdh, Pigl, Plac8, Plekho2, Polr3k, Ppp1cb, Ptbp1, Ptprd, Rad21, Rassf8, Rbm25, Rbm7, Rcor3, Rdx, Retreg3, Rgs16, Rhoa, Rnf128, Rrm1, Scarb1, Sema6c, Sh3bgrl, Sh3glb2, Sirt5, Slc16a2, Slc35d2, Slco1b2, Soat2, Sox6, Stom, Tcerg1l, Tex2, Tigd5, Tm4sf1, Tmem106c, Tmem123, Tmem191, Tmem198b, Tmlhe, Tnpo1, Trim28, Trip6, Trp53i11, Tspan2, Ttc3, Ttc7, Tubb5, Unc13d, Usp3, Xiap, Ywhae, Zc3h11a, Zdhhc5, Zfp36l1, Zfp386, Zfp523, Zfp862-ps, Zyx (PMID 23892564)
- Mir30a (PMID 30597782)
- Sult1a1 (PMID 30874336)

Pentachlorophenol affects the expression of mRNA:
- Ermp1, Lasp1, Nudt13, Ppp2r5e, Slc4a4, Tmem38b, Tor1aip2 (PMID 23892564)

Pentachlorophenol results in increased expression of protein:
- Casp3, Ccnd1, Ddit3, Fos, Trp53 (PMID 16823072)
- Pcna (PMID 12669308)

Interactions in context:
- Pentachlorophenol inhibits the reaction [lucidin 3-O-beta-primveroside results in increased expression of CDKN1A mRNA] (PMID 30874336)
- Pentachlorophenol inhibits the reaction [Lipopolysaccharides results in increased expression of IFNB1 mRNA] (PMID 18177342)
- Pentachlorophenol inhibits the reaction [Tetrachlorodibenzodioxin inhibits the reaction [OVAL protein results in increased secretion of IFNG protein]] (PMID 24051191)
- Pentachlorophenol affects the reaction [Tetrachlorodibenzodioxin inhibits the reaction [OVAL protein results in increased secretion of IL10 protein]] (PMID 24051191)
- [Tetrachlorodibenzodioxin co-treated with Pentachlorophenol] inhibits the reaction [OVAL protein results in increased secretion of IL2 protein] (PMID 24051191)
- Pentachlorophenol inhibits the reaction [Tetrachlorodibenzodioxin inhibits the reaction [OVAL protein results in increased secretion of IL4 protein]] (PMID 24051191)
- [Tetrachlorodibenzodioxin co-treated with Pentachlorophenol] inhibits the reaction [OVAL protein results in increased secretion of IL5 protein] (PMID 24051191)
- Pentachlorophenol inhibits the reaction [Lipopolysaccharides results in increased activity of NFKB1 protein] (PMID 17015962)
- [Tetrachlorodibenzodioxin co-treated with Pentachlorophenol] affects the susceptibility to OVAL protein (PMID 24051191)
- Pentachlorophenol inhibits the reaction [lucidin 3-O-beta-primveroside results in increased expression of TRP53 protein modified form] (PMID 30874336)

Effects on cell and tissue processes:
- Pentachlorophenol results in increased autophagosome assembly, in Chorionic Villi (PMID 30597782)
- Pentachlorophenol inhibits the reaction [militarine results in decreased cellular metabolic process], in Hepatocytes, Cells, Cultured (PMID 35476398)
- Pentachlorophenol inhibits the reaction [lucidin 3-O-beta-primveroside results in increased DNA modification], in Liver (PMID 30874336)
- Pentachlorophenol inhibits the reaction [lucidin 3-O-beta-primveroside results in increased DNA modification], in Kidney (PMID 30874336)
- Tetrachlorodibenzodioxin promotes the reaction [Pentachlorophenol inhibits the reaction [OVAL protein results in increased immunoglobulin production involved in immunoglobulin-mediated immune response]], in Plasma (PMID 24051191)
- Pentachlorophenol inhibits the reaction [lucidin 3-O-beta-primveroside affects nucleus organization], in Kidney Medulla (PMID 30874336)
- Pentachlorophenol affects placenta development, in Placenta (PMID 30597782)
- Pentachlorophenol results in increased protein lipidation, in Placenta (PMID 30597782)
